Toll-like receptor (TLRs) agonists and antagonists for COVID-19 treatments
Toll-like receptor (TLRs) agonists and antagonists for COVID-19 treatments. Zhi-Mei Liu, et al. Front Pharmacol. 2022;13:989664. PMC9518217, F1

TLRs signaling pathway in the human.

Possible Homo sapiens genes, matched automatically to the figure's text: TLR1, TLR6, IRAK4, TRAF6, IRAK2, TLR2, TLR4, CD14, MYD88, TLR3, TIRAP, MAL, TLR9, TLR7, TRAK2
